MNXR120432: vitexin 2;;-O-arabinoside 7-O-galactosyltransferase

Reaction: UDP + isovitexin 2''-O-arabinosyl 7-O-galactoside = UDP-alpha-D-galactose + isovitexin 2''-O-arabinoside
Mass and charge balanced.
Compounds:
- UDP (MNXM1102128; chebi:58223), C9H11N2O12P2, charge -3, SMILES O=C1C=CN([C@@H]2O[C@H](COP(=O)([O-])OP(=O)([O-])[O-])[C@@H](O)[C@H]2O)C(=O)N1
- isovitexin 2''-O-arabinosyl 7-O-galactoside (MNXM168038; metacycM:CPD-18170), C32H38O19, charge 0, SMILES O=C1C=C(C2=CC=C(O)C=C2)OC2=C1C(O)=C([C@@H]1O[C@H](CO)[C@@H](O)[C@H](O)[C@H]1O[C@@H]1CO[C@@H](O)[C@@H](O)[C@@H]1O)C(O[C@H]1O[C@H](CO)[C@H](O)[C@H](O)[C@H]1O)=C2
- UDP-alpha-D-galactose (MNXM1104754; chebi:66914), C15H22N2O17P2, charge -2, SMILES O=C1C=CN([C@@H]2O[C@H](COP(=O)([O-])OP(=O)([O-])O[C@H]3O[C@H](CO)[C@H](O)[C@H](O)[C@H]3O)[C@@H](O)[C@H]2O)C(=O)N1
- isovitexin 2''-O-arabinoside (MNXM727232; metacycM:CPD-18156), C26H27O14, charge -1, SMILES O=C1C=C(C2=CC=C(O)C=C2)OC2=C1C(O)=C([C@@H]1O[C@H](CO)[C@@H](O)[C@H](O)[C@H]1O[C@@H]1CO[C@@H](O)[C@@H](O)[C@@H]1O)C([O-])=C2
EC numbers: 2.4.1

The same reaction in each source database:
- MetaCyc RXN-16846 (vitexin 2;;-O-arabinoside 7-O-galactosyltransferase): UDP-alpha-D-galactose + isovitexin 2''-O-arabinoside => isovitexin 2''-O-arabinosyl 7-O-galactoside + UDP
- ModelSEED rxn44290 (vitexin 2,,-O-arabinoside 7-O-galactosyltransferase): UDP-D-galactopyranose + isovitexin 2''-O-arabinoside = UDP + isovitexin 2''-O-arabinosyl 7-O-galactoside
